PTPN14
Organism: Homo sapiens
Modification: dephosphorylation
Protein name: Tyrosine-protein phosphatase non-receptor type 14

Substrates and sites (the sources may list a subunit or partner of the modifying enzyme):
1. BCAR1: Tyr128 [SIGNOR; PMID 22710723]